A human gene variant entry

[Variations]
mutations; OmimVar: 191044

[Networks]
Cytoskeleton in muscle cells (nt06539)

[Diseases]
Hypertrophic cardiomyopathy (H00292)

The variant described above: TNNI3 mutation
KEGG variant 7137v2, Homo sapiens
Type: Gain of function
Gene: TNNI3  troponin I, cardiac muscle

[References]
Elliott K et al. Altered regulatory properties of human cardiac troponin I mutants that cause hypertrophic cardiomyopathy. J Biol Chem 275:22069-74 (2000) doi:10.1074/jbc.M002502200
